Possible Homo sapiens genes, matched automatically to the figure's text: AR, SET, PC

Caption: Proposed reaction pathway
Paper: Deconstructive Radical–Radical Coupling for Programmable Remote Acylation. Jing Cao, et al. Angew Chem Int Ed Engl. 2025 Jul 16;64(35). PMC12377435, F2
Pathway figure: Deconstructive Radical–Radical Coupling for Programmable Remote Acylation
